Nitric oxide reduction in Salmonella dublin (strain CT_02021853)

Class: Nitrogen metabolism

Member: Anaerobic nitric oxide reductase transcription regulator NorR, gene norR (SeD_A3148), UniProt B5FSZ0
  Function: Required for the expression of anaerobic nitric oxide (NO) reductase, acts as a transcriptional activator for at least the norVW operon. Activation also requires sigma-54.
  Evidence for the pathway: by sequence model
Member: Nitric oxide reductase FlRd-NAD(+) reductase, gene norW (SeD_A3150), UniProt B5FSZ2, EC 1.18.1.-
  2 reduced [nitric oxide reductase rubredoxin domain] + NAD(+) + H(+) = 2 oxidized [nitric oxide reductase rubredoxin domain] + NADH [RHEA:42960]
  Cofactors: FAD
  Location: Cytoplasm
  Evidence for the pathway: by sequence model
